Organism: Homo sapiens

Components:
- CCNL1 (Cyclin-L1, UniProt Q9UK58)
- CDK11A (Cyclin-dependent kinase 11A, UniProt Q9UQ88-1)

EC: 2.7.11.22
Evidence: physical interaction evidence used in manual assertion (ECO:0000353); intact:EBI-11579278

Complex: Cyclin L1-CDK11A(p110) complex
Complex Portal accession: CPX-341

Cyclin-dependent protein kinase complex. Role in pre-mRNA splicing and transcription regulation, possibly through phosphorylation of the splicing factor SFRS7 (Q16629). Phosphorylated by CHK2 (O96017), a key mediator in the response to DNA damage, however the phosphorylation appears to occur in a DNA damage-independent manner and is not required for kinase activity but does promote pre-mRNA splicing.

Properties: CDKs have a two-lobed structure. The amino-terminal lobe contains beta-sheets, the carboxy-terminal lobe is rich in alpha-helices, and the active site is sandwiched in-between. In the cyclin-free, monomeric form the CDK catalytic cleft is closed by a region known as the T-loop, preventing enzymatic activity. Cyclin binding leads to a conformational change, enabling activation of catalytic activity.

Gene Ontology: protein kinase activity (GO:0004672); cyclin-dependent protein serine/threonine kinase activity (GO:0004693); regulation of RNA splicing (GO:0043484); cyclin-dependent protein kinase holoenzyme complex (GO:0000307)